MNXR136521: rbs_493

Reaction: nitrite (MNXM107) + menaquinone-2 (MNXM89812) + H2O (WATER) = nitrate (MNXM732398) + Menaquinol (MNXM736186)
Mass and charge balanced.

The same reaction in each source database:
- ModelSEED rxn11160 (rbs_493): H+ + Nitrate + Menaquinol = H2O + Nitrite + mql7
